Text mining of the figure suggests these Homo sapiens genes: NLRP3, MYD88, TLR4, IL1B
Text mining of the figure suggests these Mus musculus genes: Nlrp3, Myd88, Tlr4

Caption: Scheme of the ISO neuroprotective mechanism in diabetic CIRI.Ischaemic stroke induced an inflammatory response and autophagy activation in diabetic mice. ISO inhibited TLR4 activation and downstream NF-κB p65 phosphorylation, resulting in suppressing NLRP3 inflammasome formation. Finally, the proinflammatory factor IL-1β accumulation was descended. In addition, ISO alleviated the overactivation of autophagy. In summary, ISO attenuated CIRI and provided a neuroprotective effect.
Paper: Isoflurane Attenuates Cerebral Ischaemia–Reperfusion Injury via the TLR4-NLRP3 Signalling Pathway in Diabetic Mice. Ya-Jun Zhang, et al. Oxid Med Cell Longev. 2022;2022:2650693. PMC9001073, F6
Pathway figure: Isoflurane Attenuates Cerebral Ischaemia–Reperfusion Injury via the TLR4-NLRP3 Signalling Pathway in Diabetic Mice
